MNXR170535: ATP:L-glutamine N5-phosphotransferase

Reaction: 2 H(+) (MNXM1) + AMP (MNXM728294) + N(5)-phospho-L-glutamine (MNXM745692) + phosphate (MNXM9) = L-glutamine (MNXM37) + ATP (MNXM3) + H2O (WATER)
Mass and charge balanced.
EC numbers: 2.7.3.13 (glutamine kinase)

The same reaction in each source database:
- KEGG R11941 (ATP:L-glutamine N5-phosphotransferase): ATP + L-Glutamine + H2O <=> AMP + Orthophosphate + N5-Phospho-L-glutamine
- MetaCyc RXN-18998: L-glutamine + ATP + H2O => N5-phospho-L-glutamine + AMP + phosphate + 2 H+
- Rhea 55580: L-glutamine + ATP + H2O = N(5)-phospho-L-glutamine + AMP + phosphate + 2 H(+)
- SABIO-RK 14746: ATP + H2O + L-Glutamine = Phosphate + AMP + N5-Phospho-L-glutamine
- ModelSEED rxn46969: H2O + ATP + L-Glutamine = Phosphate + AMP + 3 H+ + L-glutamine phosphate
